Relations of Homo sapiens ZZZ3 in Comparative Toxicogenomics Database, through Pathway Commons
Pathway Commons computed the links between genes from records about chemicals. Many just mean that two genes share a chemical or a treatment in the cited papers.

ZZZ3 has its state changed by AQP7 [PMID 11972053, 32406909]; AQP9 [PMID 11972053, 19341753, 32406909]; AS3MT [PMID 28537708, 32406909]; CTSL [PMID 23968587, 32406909]; GSTO1 [PMID 16930657, 32406909]; OGA; PNP [PMID 12928150, 19248796, 32406909]; SLCO1B1 [PMID 16479312, 32406909].
ZZZ3 is affected by 2,3,7,8-tetrachlorodibenzodioxine [PMID 29704546]; Arsenic Trioxide [PMID 19128835]; CGP 52608 [PMID 28238834]; CH-223191 [PMID 29704546]; FR900359 [PMID 37730182]; aflatoxin B1 [PMID 27153756, 30157460]; all-trans-retinoic acid [PMID 33167477]; amosite asbestos [PMID 29626692]; aristolochic acid A [PMID 33212167]; arsenite(3-) [PMID 32406909]; benzo[a]pyrene [PMID 30157460]; benzo[a]pyrene diol epoxide I [PMID 19150397]; benzo[e]pyrene [PMID 30157460]; bisphenol A [PMID 28505145, 31601247]; copper(II) sulfate [PMID 19549813]; coumarin [PMID 35688186]; cyclosporin A [PMID 20106945, 25562108]; dicrotophos [PMID 28302478]; disodium selenite [PMID 18175754]; doxorubicin [PMID 29803840]; enzyme inhibitor [PMID 23301498]; geraniol [PMID 27683099]; methapyrilene [PMID 30157460]; ochratoxin A [PMID 29098329]; phenobarbital [PMID 19159669].
ZZZ3 is affected by sunitinib [PMID 31533062]; valproic acid [PMID 23179753, 25979313, 27188386, 29154799].
ZZZ3 is in a complex with G3BP1; RORA.